EC 3.4.21.75: Furin (BRENDA) (part 3 of 10)
Reaction: Release of mature proteins from their proproteins by cleavage of -Arg-Xaa-Yaa-Arg-/- bonds, where Xaa can by any amino acid and Yaa is Arg or Lys. Releases albumin, complement component C3 and von Willebrand factor from their respective precursors
Activators (+) in Homo sapiens: L-Sox5 and Sox-6 act as negative regulators of Sox9-induced furin expression [Guimont 2007]; in the presence of trifluoroethanol, the N-terminal half of the prodomain is better structured and more compactly folded than the C-terminal half of the prodomain. N-terminal residues 1-46 of the prodomain in 50% trifluoroethanol populates backbone conformations containing a short helix, a beta-strand and a helix-loop-helix supersecondary structure with elements of tertiary interactions. The intervening segment (residues 47-65) is predominately unstructured with a long and highly flexible region surrounding the protease activation loop followed by a partially helical segment in the C-terminal end. A peptide fragment derived from residues Pro16-Arg49 can form the helix-loop-helix structure in aqueous solution in the absence of trifluoroethanol [Bhattacharjya 2007]; furin induced by interleukin 12 [Pesu 2006]; heparin-peptide interaction may better expose site1, and hence allow more effective furin cleavage. Extended sequences require heparin for optimal processing by furin [Pasquato 2007]; His69 controls the pH-sensitive furin propeptide cleavage and enzyme activation in vitro. Protonated His69 disrupts the propeptide to expose the internal cleavage site and increases the efficiency of cleavage at Arg75 to yield the active enzyme [Feliciangeli 2006]; heparin (optimizies furin processing of substrates containing multibasic residues at strategic P-positions within the cleavage site. Incubation of Fujian-like peptides with heparin results in ca. 2- to 3fold enhancement of processing. Heparin at a concentration of 0.02 mM dramatically enhances processing of the basic highly pathogenic Queretaro H5N2 peptide, albeit at neutral pH. It has no effect on processing of low pathogenic Mexico H5N2 peptide) [Pasquato 2008]; Tumor necrosis factor alpha [Tellier 2007]; expression of furin in irradiated Colo-16 cells remains constant for 48 h following exposure of the cells to either low dose UVA and/or UVB radiation, and high-dose UVA radiation. In cells irradiated with high-dose UVB radiation, significant increase in furin expression commencing at 12 h, which peaks at 24 h (5fold). Correlation between expression of pp38 and furin in Colo-16 cells, but not HaCaT cells, following UV exposure [Huynh 2009]; structure of the unliganded form of the proprotein convertase furin suggests activation by a substrate-induced mechanism, complex activation mechanism, overview [Dahms 2016]
Inhibitors (-) in Homo sapiens: Ca2+ (5-10 mM inhibit; activation below) [Molloy 1992]; diisopropyl fluorophosphate [Molloy 1992]; dithiothreitol [Molloy 1992]; EDTA [Molloy 1992, Jean 1993]; Hg2+ [Molloy 1992]; iodoacetamide [Molloy 1992]; L-1-chloro-3-(4-tosylamido)-7-amino-2-heptanone [Molloy 1992]; MnCl2 [Molloy 1992]; phenylmethanesulfonyl fluoride [Molloy 1992]; Zn2+ [Molloy 1992]; Octapeptidyl chloromethane inhibitor (potent irreversible inhibitor) [Jean 1995a]; a potent inhibitor containing a ketomethylene arginyl pseudopeptide bond; contains Cys near the active site His [Jean 1995b]; antipain [Jean 1993]; Arg-oxime [Jean 1993]; Ca2+ (100 mM; activation below) [Jean 1993]; CDTA [Jean 1993]; EGTA [Jean 1993]; leupeptin (moderately) [Jean 1993]; Lys-Arg chloromethyl ketone [Jean 1993]; not: pepstatin [Jean 1993]; NaCl (600 mM) [Jean 1993]; p-hydroxymercuribenzoate [Jean 1993]; phenylmethanesulfonyl fluoride (not) [Jean 1993]; tosyl-Lys chloromethyl ketone [Jean 1993]; Peptidyl chloroalkyl ketones [Garten 1994]; profurin 39-62 DYYHFWHRGVKRSLSPHRPRHSR [Basak 2003]; profurin 48-62 VTKRSLSPHRPRHSR (peptide derived from proprotein convertase 1/3) [Basak 2003]; profurin 54-62 SPHRPRHSR (peptide derived from proprotein convertase 1/3) [Basak 2003]; proPC1/3 39-62 NHYLFKHKSHPRRSALAITKR (peptide derived from proprotein convertase 1/3) [Basak 2003]; proPC1/3 39-62/A NAYLF KAKSAPRRSRRSALAITKR (peptide derived from proprotein convertase 1/3) [Basak 2003]; proPC1/3 50-62 RRSRR SALHITKR (peptide derived from proprotein convertase 1/3) [Basak 2003]; proPC1/3 50-83 RRSRRSALHITKRLSDDDRVTWAEQQYEKERSKR (peptide derived from proprotein convertase 1/3) [Basak 2003]; proPC1/3 55-62 SALHITKR (peptide derived from proprotein convertase 1/3) [Basak 2003]; proPC1/3 55-62/A SALAITKR (peptide derived from proprotein convertase 1/3) [Basak 2003]; proPC1/3 74-83 QQYEKERSKR (peptide derived from proprotein convertase 1/3) [Basak 2003]; Eglin c (engineered variants) [Komiyama 2000]; human proteinase inhibitor 8 [Dahlen 1998]; Boc-RVRR-4-methylcoumarin-7-amide does not show any signs of substrate inhibition [Krysan 1999]; alpha1-PDX [Cameron 2000]; PenLen (rSAAS-(221-2546)) (neuroendocrine protein proSAAS-derived peptide) [Basak 2001]; SAAS-(235-244) (neuroendocrine protein proSAAS-derived peptide) [Basak 2001]; SAAS-(235-246) (neuroendocrine protein proSAAS-derived peptide) [Basak 2001]; SAAS-(235-246)P1'A (neuroendocrine protein proSAAS-derived peptide) [Basak 2001]; SAAS-(235-246)P2'A (neuroendocrine protein proSAAS-derived peptide) [Basak 2001]
Inhibitors (-) in Homo sapiens: SAAS-(235-246)P3A (neuroendocrine protein proSAAS-derived peptide) [Basak 2001]; SAAS-(235-246)P3AP5A (neuroendocrine protein proSAAS-derived peptide) [Basak 2001]; inter-alpha-inhibitor protein IalphaIp (blocks furin activity in vitro and provides significant protection against cytotoxocity for murine peritoneal macrophages exposed to up to 500 ng/ml anthrax lethal toxin) [Opal 2005]; decanoyl-Arg-Val-Lys-Arg-chloromethylketone (significantly blocks the processing of ADAMTS4 in HEK-293 cells) [Wang 2004]; Cu(2,2':6,2''-terpyridine)Cl2 (IC50: 0.0077 mM, irreversible, competitive with substrate tert-butyloxycarbonyl-Arg-Val-Arg-Arg-4-methylcoumaryl-7-amide) [Podsiadlo 2004]; Cu(4'-hydroxo-2,2':6',2''-terpyridine)Cl2 (IC50: 0.0072 mM, irreversible, competitive with substrate tert-butyloxycarbonyl-Arg-Val-Arg-Arg-4-methylcoumaryl-7-amide) [Podsiadlo 2004]; Cu(4'-[4-methoxyphenyl]-2,2':6',2''-terpyridine)Cl2 (IC50: 0.0051 mM, irreversible, competitive with substrate tert-butyloxycarbonyl-Arg-Val-Arg-Arg-4-methylcoumaryl-7-amide) [Podsiadlo 2004]; Cu(4'-[p-tolyl]-2,2':6',2''-terpyridine)Cl2 (0.005 mM) [Podsiadlo 2004]; Cu(4,4''-dimethyl-4'-[p-tolyl]-2,2':6',2''-terpyridine)Cl2 (IC50: 0.014 mM, irreversible, competitive with substrate tert-butyloxycarbonyl-Arg-Val-Arg-Arg-4-methylcoumaryl-7-amide) [Podsiadlo 2004]; Cu(di-[2-picolyl]amine)Cl2 (IC50: 0.038 mM, irreversible, competitive with substrate tert-butyloxycarbonyl-Arg-Val-Arg-Arg-4-methylcoumaryl-7-amide) [Podsiadlo 2004]; Cu2+ (IC50: 0.014 mM) [Podsiadlo 2004]; Zn(4'-[4-methoxyphenyl]-2,2':6',2''-terpyridine)Cl2 (IC50: 0.009 mM, irreversible, competitive with substrate tert-butyloxycarbonyl-Arg-Val-Arg-Arg-4-methylcoumaryl-7-amide) [Podsiadlo 2004]; Zn(4'-[p-tolyl]-2,2':6',2''-terpyridine)Cl2 (IC50: 0.009 mM, irreversible, competitive with substrate tert-butyloxycarbonyl-Arg-Val-Arg-Arg-4-methylcoumaryl-7-amide) [Podsiadlo 2004]; Zn(4,4''-dimethyl-4'-[p-tolyl]-2,2':6',2''-terpyridine)Cl2 (0.014 mM, irreversible, competitive with substrate tert-butyloxycarbonyl-Arg-Val-Arg-Arg-4-methylcoumaryl-7-amide) [Podsiadlo 2004]; Zn2+ (IC50: 0.021 mM, irreversible, competitive with substrate tert-butyloxycarbonyl-Arg-Val-Arg-Arg-4-methylcoumaryl-7-amide) [Podsiadlo 2004]; [Cu(2,2':6,2''-terpyridine)Cl2] (OCl4) (IC50: 0.0069 mM, irreversible, competitive with substrate tert-butyloxycarbonyl-Arg-Val-Arg-Arg-4-methylcoumaryl-7-amide) [Podsiadlo 2004]; (D-Arg)9-amide (protects RAW264.7 cells against anthrax toxemia with an IC50 of 0.0037 mM) [Kacprzak 2004]
Inhibitors (-) in Homo sapiens: decanoyl-Arg-Val-Lys-Arg-chloromethylketone [Anders 2006, Shiryaev 2007, Tellier 2007, Remacle 2010]; alpha1-Aantichymotrypsin (incorporation of furin recognition sequences within the reactive site loop of alpha1-antiprypsin leads to the production of furin inhibitors, construction of a series of alpha1-antichymotrypsin mutants by modifying the P7-P1 region of the reactive site loop) [Dufour 2005]; alpha1-antitrypsin (incorporation of furin recognition sequences within the reactive site loop of alpha1-antiprypsin leads to the production of furin inhibitors, construction of a series of alpha1-antitrypsin mutants by modifying the P7-P1 region of the reactive site loop) [Dufour 2005]; histone H1 (efficiently blocks furin-dependent pro-von Willebrand factor processing in a dose-dependent manner, interaction between histone H1 and furin mainly takes place on the cell surface. H1 may be involved in extracellular and/or intracellular furin regulation) [Han 2007]; the prodomain exhibits inhibitory action toward furin [Bhattacharjya 2007]; alpha1-antitrypsin [Pesu 2006, Feliciangeli 2006, Benjannet 2006, Hada 2013]; alpha1-antitrypsin (in cells overexpressing alpha1-antitrypsin, mRNA level of furin is reduced) [Lapierre 2007]; EDTA (completely inhibits) [Wanyiri 2007]; decanoyl-RVKR-chloromethyl ketone [Benjannet 2006, Parker 2010]; TPQRARRRKKRF [Shiryaev 2007]; TPQRARRRKKRT [Shiryaev 2007]; TPQRARRRKKRW [Shiryaev 2007]; TPQRARRRKKRY [Shiryaev 2007]; TPRARRRKKRG [Shiryaev 2007]; TPRARRRKKRI [Shiryaev 2007]; TPRARRRKKRT [Shiryaev 2007, Remacle 2010]; alpha1-PDX inhibitor [Tellier 2007]; brefeldin A (blocks the tumor necrosis factor alpha-induced activation of furin and subsequent neutral sphingomyelinase activation, without altering the basal level of furin) [Tellier 2007]; monensin (blocks the tumor necrosis factor alpha-induced activation of furin and subsequent neutral sphingomyelinase activation, without altering the basal level of furin) [Tellier 2007]; siRNA [Tellier 2007]; (E)-N-((E)-5-(2-chloro-5-nitrobenzylidene)-4-oxothiazolidin-2-ylidene)-4-methylbenzenesulfonamide (competitive inhibitor) [Komiyama 2009]; (N'Z,N''Z)-4,4'-oxybis(N'-(2-hydroxybenzylidene)benzenesulfonohydrazide) (competitive inhibitor) [Komiyama 2009]; 2-(11-hydroxy-3-oxo-3H-dibenzo[c,h]xanthen-7-yl)benzoic acid (noncompetitive inhibitor) [Komiyama 2009]; 3'-oxo-6a,14a-dihydro-3'H-spiro[dibenzo[c,h]xanthene-7,1'-isobenzofuran]-3,11-diyl diacetate [Komiyama 2009]
Inhibitors (-) in Homo sapiens: 3,3',3'',3'''-(1,4-phenylenebis(methanetriyl))tetrakis(4-hydroxy-2H-chromen-2-one) (noncompetitive inhibitor) [Komiyama 2009]; 3,3'-((2,3-dihydro-1H-inden-5-yl)methylene)bis(4-hydroxy-2H-chromen-2-one) (noncompetitive inhibitor) [Komiyama 2009]; 3,3'-((2-bromophenyl)methylene)bis(4-hydroxy-2H-chromen-2-one) (noncompetitive inhibitor) [Komiyama 2009]; 3,3'-((2-chlorophenyl)methylene)bis(4-hydroxy-2H-chromen-2-one) (noncompetitive inhibitor) [Komiyama 2009]; 3,3'-((3,4,5-trimethoxyphenyl)methylene)bis(4-hydroxy-2H-chromen-2-one) (noncompetitive inhibitor) [Komiyama 2009]; 3,3'-((4-isopropoxyphenyl)methylene)bis(4-hydroxy-2H-chromen-2-one) (noncompetitive inhibitor) [Komiyama 2009]; 3,3'-(benzo[d][1,3]dioxol-5-ylmethylene)bis(4-hydroxy-2H-chromen-2-one) (noncompetitive inhibitor) [Komiyama 2009]; 3,3'-methylenebis(4-hydroxy-2H-chromen-2-one) (noncompetitive inhibitor) [Komiyama 2009]; 3-(alpha-acetonyl-benzyl)-4-(hydroxycoumarin) [Komiyama 2009]; 3-allyl-1-methyl-1,2,3,4-tetrahydroisoquinoline (competitive inhibitor) [Komiyama 2009]; 3-hydroxy-5-(4-methoxyphenyl)-2-(4-phenoxy-3-sulfophenyl)-3H-pyrazol-2-ium (competitive inhibitor) [Komiyama 2009]; 4-hydroxy-3-oxo-1-phenylbutylcoumarin [Komiyama 2009]; 4-Hydroxycoumarin [Komiyama 2009]; 6-oxo-6H-benzo[c]chromen-3-yl 2-chlorobenzoate [Komiyama 2009]; methyl 4-(bis(4-hydroxy-2-oxo-2H-chromen-3-yl)methyl)benzoate (noncompetitive inhibitor) [Komiyama 2009]; N''-[(1E)-[2-[(4-chlorobenzyl)oxy]phenyl]methylidene]carbonohydrazonic diamide (competitive inhibitor) [Komiyama 2009]; N-(benzo[d][1,3]dioxol-5-yl)-1,2,3,4-tetrahydroacridin-9-amine (competitive inhibitor) [Komiyama 2009]; N-(thiazol-2-yl)-4-(5-((2,4,6-trioxotetrahydropyrimidin-5(6H)-ylidene)methyl)furan-2-yl)benzenesulfonamide (competitive inhibitor) [Komiyama 2009]; siRNA-mediated depletion of endogenous c-Jun NH2-terminal kinase-interacting leucine zipper protein (JLP) or phosphoinositide kinase for position 5 containing a five finger domain (PIKfyve), profoundly delays microtubule-based transport of chimeric furin (Tac-furin) from endosomes to the trans-Golgi network in a CHO cell line, which is rescued upon ectopic expression of siRNA-resistant JLP or PIKfyve constructs [Ikonomov 2009]; decanoyl-Arg-Val-Lys-Arg-chloromethylketone (blocks cleavage of the first and second motifs in human hepatoma cells) [Ito 2009]; cell-permeable, small-molecule compound, which inhibits furin-mediated cleavage of pro-membrane type-1 matrix metalloproteinase, resulting in a 50% decrease in the invasiveness of the HT1080 cell [Coppola 2008]
Inhibitors (-) in Homo sapiens: expression of furin in HaCaT cells declines with respect to time in response to UV radiation irrespective of the type or the dose used [Huynh 2009]; decanoyl-Arg-Val-Lys-Arg-chloromethylketone (fully blocks the substrate cleavage by the wild-type enzyme) [Gawlik 2009]; D-poly-Arg-NH2 [Parker 2010]; decanoyl-RVKR-chloromethyl ketone (inhibition of furin inhibits processing of pro-B-type natriuretic peptide) [Semenov 2009]; O-glycosylation of substrate proBNP in the cleavage site region at Thr71 reduces furin cleaving activity, overview [Semenov 2009]; decanoyl-RVRR-chloromethyl ketone [Basak 2010]; hfurin25-107 (i.e. furin prodomain protein, competitive inhibitor, blockade of furin activity and furin-induced tumor cells malignant phenotypes by the chemically synthesized human furin prodomain, overview. Secondary structure of furin prodomain protein, overview) [Basak 2010]; alpha1-antitrypsin Portland variant (i.e. alpha1-PDX, inhibits furin and the generation of soluble (pro)renin receptor) [Cousin 2009]; no inhibition by metalloprotease inhibitor GM6001 [Cousin 2009]; 11-amino-undecanoyl-RARRRKKRT [Remacle 2010]; 4,6-bis(4-guanidinylphenoxy)-1-guanidinyl-3-(4-guanidinylphenylamino)cyclohexane [Remacle 2010]; 8-amino-octanoyl-RARRRKKRT [Remacle 2010]; acetyl-RARRRKKRT [Remacle 2010]; beta-Ala-TPRARRRKKRT-amide [Remacle 2010]; cholyl-RARRRKKRT [Remacle 2010]; EC values of furin inhibitors, overview. Inhibition of cell-surface PA83 processing in cell-based assays, overview [Remacle 2010]; N-[5-guanidino-2,4-bis-(4-guanidino-phenoxy)-cyclohexyl]-guanidine [Remacle 2010]; N-[5-guanidino-2,4-bis-(5-guanidino-pyridin-2-yloxy)-cyclohexyl]-guanidine [Remacle 2010]; RARRRKKRT [Remacle 2010]; N2-(phenylacetyl)-L-arginyl-L-valyl-N-(3-aminopropyl)-L-argininamide [Becker 2010]; N2-(phenylacetyl)-L-arginyl-L-valyl-N-(3-carbamimidamidopropyl)-L-argininamide [Becker 2010]; N2-(phenylacetyl)-L-arginyl-L-valyl-N-(4-aminobutyl)-L-argininamide [Becker 2010]; N2-(phenylacetyl)-L-arginyl-L-valyl-N-(4-carbamimidamidobutyl)-L-argininamide [Becker 2010]; N2-(phenylacetyl)-L-arginyl-L-valyl-N-(4-carbamimidoylbenzyl)-L-argininamide [Becker 2010]; N2-(phenylacetyl)-L-arginyl-L-valyl-N-(5-aminopentyl)-L-argininamide [Becker 2010]; N2-(phenylacetyl)-L-arginyl-L-valyl-N-(5-carbamimidamidopentyl)-L-argininamide [Becker 2010]; N2-(phenylacetyl)-L-arginyl-L-valyl-N-(piperidin-4-ylmethyl)-L-argininamide [Becker 2010]; N2-(phenylacetyl)-L-arginyl-L-valyl-N-[(1-carbamimidoylpiperidin-4-yl)methyl]-L-argininamide [Becker 2010]
Inhibitors (-) in Homo sapiens: N2-(phenylacetyl)-L-arginyl-L-valyl-N-[3-(aminomethyl)benzyl]-L-argininamide [Becker 2010]; N2-(phenylacetyl)-L-arginyl-L-valyl-N-[3-(carbamimidamidomethyl)benzyl]-L-argininamide [Becker 2010]; N2-(phenylacetyl)-L-arginyl-L-valyl-N-[4-(aminomethyl)benzyl]-L-argininamide [Becker 2010]; N2-(phenylacetyl)-L-arginyl-L-valyl-N-[4-(carbamimidamidomethyl)benzyl]-L-argininamide [Becker 2010]; N2-acetyl-L-arginyl-L-valyl-N-(4-carbamimidoylbenzyl)-L-argininamide [Becker 2010]; N2-decanoyl-L-arginyl-L-valyl-N-(4-carbamimidoylbenzyl)-L-argininamide [Becker 2010]; N2-decanoyl-L-arginyl-L-valyl-N-(4-carbamimidoylbenzyl)-L-lysinamide [Becker 2010]; 1,2,12,13-tetradehydro-3,4,10,11-tetrahydro-5,9-(azeno)-4,10-benzodiazacyclopentadecine (12% inhibition at 0.1 mM) [Basak 2009]; 1,2,12,13-tetradehydro-3,4,10,11-tetrahydro-5,9-(metheno)-4,10-benzodiazacyclopentadecine (10% inhibition at 0.1 mM) [Basak 2009]; 4,10-bis[(4-methylphenyl)sulfonyl]-1,2,12,13-tetradehydro-3,4,10,11-tetrahydro-5,9-(metheno)-4,10-benzodiazacyclopentadecine [Basak 2009]; 4,7-dibenzyl-1,2,9,10-tetradehydro-3,4,5,6,7,8-hexahydro-4,7-benzodiazacyclododecine [Basak 2009]; 8,11,22,25-tetrabenzyl-5,6,13,14,19,20,27,28-octadehydro-7,8,9,10,11,12,21,22,23,24,25,26-dodecahydrodibenzo[h,t][1,4,13,16]tetraazacyclotetracosine [Basak 2009]; furin-Eda peptide acyclic (synthesis, overview. Designed a potent furin inhibitor that contains a highly reactive beta-turn inducing and radical generating enediynyl amino acid moiety, which is inserted between P1 and P19 residues of hfurin98-112 peptide, derived from the primary cleavage site of furin's own prodomain. The inhibitor displays a predominantly beta-turn structure. The inhibitor protects furin protein from self degradation) [Basak 2009]; furin-Eda peptide cyclic (synthesis, overview) [Basak 2009]; synthetic aromatic enediyne derivatives and their effects on protease activity of proprotein convertases furin, overview [Basak 2009]; N-[3,5-bis[(1E)-1-(2-carbamimidoylhydrazinylidene)ethyl]phenyl]-2-[3-[(1E)-1-(2-carbamimidoylhydrazinylidene)ethyl]-5-[(1Z)-1-(2-carbamimidoylhydrazinylidene)ethyl]phenoxy]acetamide [Sielaff 2011]; N-[3,5-bis[(1E)-1-(2-carbamimidoylhydrazinylidene)ethyl]phenyl]-4-carbamimidamidobutanamide [Sielaff 2011]; N-[3,5-bis[(1E)-1-(2-carbamimidoylhydrazinylidene)ethyl]phenyl]-5-carbamimidamidopentanamide [Sielaff 2011]; N-[3,5-bis[(1E)-1-(2-carbamimidoylhydrazinylidene)ethyl]phenyl]-N'-[3-[(1E)-1-(2-carbamimidoylhydrazinylidene)ethyl]-5-[(1Z)-1-(2-carbamimidoylhydrazinylidene)ethyl]phenyl]propanediamide [Sielaff 2011]
Inhibitors (-) in Homo sapiens: m-guanidinomethyl-phenylacetyl-Arg-Val-Arg-(amidomethyl)-benzamidine (a competitive, noncovalent inhibitor, binding structure, overview) [Dahms 2014]; peptidomimetic compounds based on a phenylacetyl-Arg-Val-Arg-4-(amidomethyl)benzamidine core structure belong to the strongest noncovalent enzyme inhibitors. Upon variation of the P5 position, dramatic changes of the Ki values are observed that cannot be explained by the known recognition motive. The Ki improves by approximately 2 orders of magnitude after addition of basic substituents, e.g., by modification of the Phac-moiety at P5 by a m- or p-guanidinomethyl group. Structure-guided drug design, overview [Dahms 2014]; phenylacetyl-Arg-Val-Arg-(amidomethyl)-benzamidine (a competitive, noncovalent inhibitor, binding structure, overview) [Dahms 2014]; a1-PDX [Harihar 2014]; Dec-RVKR-CMK [Harihar 2014]; alpha1-antitrypsin M352R (i.e. alpha1-PDX. Engineering of alpha1-antitrypsin variants, containing Arg at the P1 site within the reactive site loop, with improved specificity for the proprotein convertase furin using site-directed random mutagenesis, screening, overview. The engineered a1-antitrypsin variant carrying the RXXR consensus motif for furin within its reactive site loop. Furin-mediated maturation of bone morphogenetic protein-4 is completely inhibited by ectopic expression of the AVNR variant) [Hada 2013]; 1,1'-((1R,3S,4S,6R)-4,6-bis(4-guanidinophenoxy)cyclohexane-1,3-diyl)diguanidine (meso compound) [Dahms 2017]; 1,1'-((1R,3S,4S,6R)-4-((4-guanidinonaphthalen-1-yl)oxy)-6-(4-guanidinophenoxy)cyclohexane-1,3-diyl)diguanidine (racemate, blocks the S2 pocket) [Dahms 2017]; 1,1'-((1S,3R,4R,6S)-4-((4-guanidinonaphthalen-1-yl)oxy)-6-(4-guanidinophenoxy)cyclohexane-1,3-diyl)diguanidine (blocks the S2 pocket) [Dahms 2017]; active site distortions of human furin by a small molecule inhibitor N,N'-[[(1S,3R,4R,6S)-4-carbamimidamido-6-(4-carbamimidamidoanilino)cyclohexane-1,3-diyl]bis(oxy-4,1-phenylene)]diguanidine, analysis of binding structures of noncovalent 2,5-dideoxystreptamine-derived furin inhibitors, overview [Dahms 2017]; N,N'-[[(1R,3S,4S,6R)-4-carbamimidamido-6-(4-carbamimidamidoanilino)cyclohexane-1,3-diyl]bis(oxy-4,1-phenylene)]diguanidine (racemate, interferes directly with the catalytic competent conformation of the catalytic triad. Inhibition mechanism, overview) [Dahms 2017]; N,N'-[[(1S,3R,4R,6S)-4-carbamimidamido-6-(4-carbamimidamidoanilino)cyclohexane-1,3-diyl]bis(oxy-4,1-phenylene)]diguanidine (interferes directly with the catalytic competent conformation of the catalytic triad. Inhibition mechanism, overview) [Dahms 2017]
Inhibitors (-) in Homo sapiens: 4-aminomethyl-phenylacetyl-Arg-Tle-Arg-4-aminomethyl-benzamidine [Dahms 2018]; acetyl-Val-Arg-4-aminomethyl-benzamidine [Dahms 2018]; Arg-Arg-Arg-Val-Arg-4-aminomethyl-benzamidine [Dahms 2018]; analysis of the interactions of P4-P6 of furin with substrate-like peptide inhibitors using X-ray crystallography, substrate specificity is mediated at these binding sites, docking study, detailed overview [Dahms 2018]; phenylacetyl-Arg-Val-Arg-4-aminomethyl-benzamidine [Dahms 2018]; phenylacetyl-Cit-Arg-Val-Arg-4-aminomethyl-benzamidine [Dahms 2018]; decanoyl-RVKR-chloromethylketone [Ginefra 2018]; 3-guanidinomethylphenylacetyl-Val-Arg 4-amidinobenzylamide [Hardes 2017]; Arg-Arg-Arg-Val-Arg 4-amidinobenzylamide [Hardes 2017]; Arg-Arg-Val-Arg 4-amidinobenzylamide [Hardes 2017]; D-Arg-Arg-Arg-Val-Arg 4-amidinobenzylamide [Hardes 2017]; D-Arg-Arg-Tle-Arg 4-amidinobenzylamide [Hardes 2017]; D-Arg-Arg-Val-Arg 4-amidinobenzylamide [Hardes 2017]; D-Arg-D-Arg-Arg-Val-Arg 4-amidinobenzylamide [Hardes 2017]; D-Arg-D-Arg-D-Arg-Arg-Val-Arg 4-amidinobenzylamide [Hardes 2017]; D-Arg-D-Arg-D-Arg-D-Arg-Arg-Val-Arg 4-amidinobenzylamide [Hardes 2017]; inhibitor constructuion, synthesis, and structure-function analysis, overview. Evaluation of inhibition of alphavirus propagation and inhibition of diphtheria toxin action [Hardes 2017]; N2(carbamidoyl)Arg-Ala-Arg-Val-Arg 4-amidinobenzylamide [Hardes 2017]; N2(carbamidoyl)Arg-Arg-Arg-Val-Arg 4-amidinobenzylamide [Hardes 2017]; N2-(3-aminomethyl-phenylacetyl)-Val-Arg 4-amidinobenzylamide [Hardes 2017]; N2-(5-(guanidino)valeroyl)-Val-Arg 4-amidinobenzylamide [Hardes 2017]; N2-(5-aminopentanoyl)-Val-Arg 4-amidinobenzylamide [Hardes 2017]; N2-(5-guanidinopentanoly)-Val-Arg 4-amidinobenzylamide [Hardes 2017]; N2-acetyl-D-Leu-Leu-Leu-Leu-Arg-Val-Lys 4-amidinobenzylamide [Hardes 2017]; N2-acetyl-Leu-Leu-Leu-Leu-Arg-Tle-Arg 4-amidinobenzylamide [Hardes 2017]; N2-acetyl-Leu-Leu-Leu-Leu-Arg-Tle-Lys 4-amidinobenzylamide [Hardes 2017]; N2-acetyl-Leu-Leu-Leu-Leu-Arg-Val-Arg 4-amidinobenzylamide [Hardes 2017]; N2-acetyl-Leu-Leu-Leu-Leu-Arg-Val-Lys 4-amidinobenzylamide [Hardes 2017]; N2-phenylacetyl-Ala-Arg-Arg-Val-Arg 4-amidinobenzylamide [Hardes 2017]; N2-phenylacetyl-Arg-Ala-Arg-Val-Arg 4-amidinobenzylamide [Hardes 2017]; N2-phenylacetyl-Arg-Arg-Arg-Val-Arg 4-amidinobenzylamide [Hardes 2017]; N2-phenylacetyl-Arg-Arg-Val-Arg 4-amidinobenzylamide [Hardes 2017]; N2-phenylacetyl-Arg-Val-Arg 4-amidinobenzylamide [Hardes 2017]

References:
[Molloy 1992] Molloy, S.S.; Bresnahan, P.A.; Leppla, S.H.; Klimpel, K.R.; Thomas, G. Human furin is a calcium-dependent serine endoprotease that recognizes the sequence Arg-X-X-Arg and efficiently cleaves anthrax toxin protective antigen (1992), J. Biol. Chem., 267, 16396-16402.
[Jean 1995a] Jean, F.; Boudreault, A.; Basak, A.; Seidah, N.G.; Lazure, C. Fluorescent peptidyl substrates as an aid in studying the substrate specificity of human prohormone convertase PC1 and human furin and designing a potent irreversible inhibitor (1995), J. Biol. Chem., 270, 19225-19231.
[Jean 1995b] Jean, F.; Basak, A.; DiMaio, J.; Seidah, N.G.; Lazure, C. An internally quenched fluorogenic substrate of prohormone convertase 1 and furin leads to a potent prohormone convertase inhibitor (1995), Biochem. J., 307, 689-695.
[Jean 1993] Jean, F.; Basak, A.; Rondeau, N.; Benjannet, S.; Hendy, G.N.; Seidah, N.G. Enzymic characterization of murine and human prohormone convertase-1 (mPC1 and hPC1) expressed in mammalian GH4C1 cells (1993), Biochem. J., 292, 891-900.
[Garten 1994] Garten, W.; Hallenberger, S.; Ortmann, D.; Schaefer, W.; Vey, M.; Angliker, H.; Shaw, E.; Klenk, H.D. Processing of viral glycoproteins by the subtilisin-like endoprotease furin and its inhibition by specific peptidylchloroalkylketones (1994), Biochimie, 76, 217-225.
[Basak 2003] Basak, A.; Lazure, C. Synthetic peptides derived from the prosegments of proprotein convertase 1/3 and furin are potent inhibitors of both enzymes (2003), Biochem. J., 373, 231-239.
[Komiyama 2000] Komiyama, T.; Fuller, R.S. Engineered eglin c variants inhibit yeast and human proprotein processing proteases, Kex2 and furin (2000), Biochemistry, 39, 15156-15165.
[Dahlen 1998] Dahlen, J.R.; Jean, F.; Thomas, G.; Foster, D.C.; Kisiel, W. Inhibition of soluble recombinant furin by human proteinase inhibitor 8 (1998), J. Biol. Chem., 273, 1851-1854.
[Krysan 1999] Krysan, D.J.; Rockwell, N.C.; Fuller, R.S. Quantitative characterization of furin specificity. Energetics of substrate discrimination using an internally consistent set of hexapeptidyl methylcoumarinamides (1999), J. Biol. Chem., 274, 23229-23234.
[Cameron 2000] Cameron, A.; Appel, J.; Houghten, R.A.; Lindberg, I. Polyarginines are potent furin inhibitors (2000), J. Biol. Chem., 275, 36741-36749.
[Basak 2001] Basak, A.; Koch, P.; Dupelle, M.; Fricker, L.D.; Devi, L.A.; Chretien, M.; Seidah, N.G. Inhibitory specificity and potency of proSAAS-derived peptides toward proprotein convertase 1 (2001), J. Biol. Chem., 276, 32720-32728.
[Opal 2005] Opal, S.M.; Artenstein, A.W.; Cristofaro, P.A.; Jhung, J.W.; Palardy, J.E.; Parejo, N.A.; Lim, Y.P. Inter-alpha-inhibitor proteins are endogenous furin inhibitors and provide protection against experimental anthrax intoxication (2005), Infect. Immun., 73, 5101-5105.
[Wang 2004] Wang, P.; Tortorella, M.; England, K.; Malfait, A.M.; Thomas, G.; Arner, E.C.; Pei, D. Proprotein convertase furin interacts with and cleaves pro-ADAMTS4 (aggrecanase-1) in the trans-Golgi network (2004), J. Biol. Chem., 279, 15434-15440.
[Podsiadlo 2004] Podsiadlo, P.; Komiyama, T.; Fuller, R.S.; Blum, O. Furin inhibition by compounds of copper and zinc (2004), J. Biol. Chem., 279, 36219-36227.
[Kacprzak 2004] Kacprzak, M.M.; Peinado, J.R.; Than, M.E.; Appel, J.; Henrich, S.; Lipkind, G.; Houghten, R.A.; Bode, W.; Lindberg, I. Inhibition of furin by polyarginine-containing peptides: nanomolar inhibition by nona-D-arginine (2004), J. Biol. Chem., 279, 36788-36794.
[Anders 2006] Anders, L.; Mertins, P.; Lammich, S.; Murgia, M.; Hartmann, D.; Saftig, P.; Haass, C.; Ullrich, A. Furin-, ADAM 10-, and gamma-secretase-mediated cleavage of a receptor tyrosine phosphatase and regulation of beta-catenins transcriptional activity (2006), Mol. Cell. Biol., 26, 3917-3934.
[Dufour 2005] Dufour, E.K.; Desilets, A.; Longpre, J.M.; Leduc, R. Stability of mutant serpin/furin complexes: dependence on pH and regulation at the deacylation step (2005), Protein Sci., 14, 303-315.
[Han 2007] Han, J.; Gu, J.; Chi, C. Possible role of histone H1 in the regulation of furin-dependent proprotein processing (2007), Acta Biochim. Biophys. Sin., 39, 173-180.
[Guimont 2007] Guimont, P.; Grondin, F.; Dubois, C.M. Sox9-dependent transcriptional regulation of the proprotein convertase furin (2007), Am. J. Physiol. Cell Physiol., 293, C172-C183.
[Bhattacharjya 2007] Bhattacharjya, S.; Xu, P.; Wang, P.; Osborne, M.J.; Ni, F. Conformational analyses of a partially-folded bioactive prodomain of human furin (2007), Biopolymers, 86, 329-344.
[Pesu 2006] Pesu, M.; Muul, L.; Kanno, Y.; OShea, J.J. Proprotein convertase furin is preferentially expressed in T helper 1 cells and regulates interferon gamma (2006), Blood, 108, 983-985.
[Lapierre 2007] Lapierre, M.; Siegfried, G.; Scamuffa, N.; Bontemps, Y.; Calvo, F.; Seidah, N.G.; Khatib, A.M. Opposing function of the proprotein convertases furin and PACE4 on breast cancer cells malignant phenotypes: role of tissue inhibitors of metalloproteinase-1 (2007), Cancer Res., 67, 9030-9034.
[Pasquato 2007] Pasquato, A.; Dettin, M.; Basak, A.; Gambaretto, R.; Tonin, L.; Seidah, N.G.; Di Bello, C. Heparin enhances the furin cleavage of HIV-1 gp160 peptides (2007), FEBS Lett., 581, 5807-5813.
[Wanyiri 2007] Wanyiri, J.W.; OConnor, R.; Allison, G.; Kim, K.; Kane, A.; Qiu, J.; Plaut, A.G.; Ward, H.D. Proteolytic processing of the Cryptosporidium glycoprotein gp40/15 by human furin and by a parasite-derived furin-like protease activity (2007), Infect. Immun., 75, 184-192.
[Feliciangeli 2006] Feliciangeli, S.F.; Thomas, L.; Scott, G.K.; Subbian, E.; Hung, C.H.; Molloy, S.S.; Jean, F.; Shinde, U.; Thomas, G. Identification of a pH sensor in the furin propeptide that regulates enzyme activation (2006), J. Biol. Chem., 281, 16108-16116.
[Benjannet 2006] Benjannet, S.; Rhainds, D.; Hamelin, J.; Nassoury, N.; Seidah, N.G. The proprotein convertase (PC) PCSK9 is inactivated by furin and/or PC5/6A: functional consequences of natural mutations and post-translational modifications (2006), J. Biol. Chem., 281, 30561-30572.
[Shiryaev 2007] Shiryaev, S.A.; Remacle, A.G.; Ratnikov, B.I.; Nelson, N.A.; Savinov, A.Y.; Wei, G.; Bottini, M.; Rega, M.F.; Parent, A.; Desjardins, R.; Fugere, M.; Day, R.; Sabet, M.; Pellecchia, M.; Liddington, R.C.; Smith, J.W.; Mustelin, T.; Guiney, D.G.; Lebl, M.; Strongin, A.Y. Targeting host cell furin proprotein convertases as a therapeutic strategy against bacterial toxins and viral pathogens (2007), J. Biol. Chem., 282, 20847-20853.
[Pasquato 2008] Pasquato, A.; Seidah, N.G. The H5N1 influenza variant Fujian-like hemagglutinin selected following vaccination exhibits a compromised furin cleavage: Neurological consequences of highly pathogenic Fujian H5N1 strains (2008), J. Mol. Neurosci., 35, 339-343.
[Tellier 2007] Tellier, E.; Negre-Salvayre, A.; Bocquet, B.; Itohara, S.; Hannun, Y.A.; Salvayre, R.; Auge, N. Role for furin in tumor necrosis factor alpha-induced activation of the matrix metalloproteinase/sphingolipid mitogenic pathway (2007), Mol. Cell. Biol., 27, 2997-3007.
[Komiyama 2009] Komiyama, T.; Coppola, J.M.; Larsen, M.J.; van Dort, M.E.; Ross, B.D.; Day, R.; Rehemtulla, A.; Fuller, R.S. Inhibition of furin/PC-catalyzed surface and intracellular processing by small molecules (2009), J. Biol. Chem., 284, 15729-15738.
[Ikonomov 2009] Ikonomov, O.C.; Fligger, J.; Sbrissa, D.; Dondapati, R.; Mlak, K.; Deeb, R.; Shisheva, A. Kinesin adapter JLP links PIKfyve to microtubule-based endosome-to-trans-Golgi network traffic of furin (2009), J. Biol. Chem., 284, 3750-3761.
[Ito 2009] Ito, K.; Kim, K.H.; Lok, A.S.; Tong, S. Characterization of genotype-specific carboxyl-terminal cleavage sites of hepatitis B virus e antigen precursor and identification of furin as the candidate enzyme (2009), J. Virol., 83, 3507-3517.
[Coppola 2008] Coppola, J.M.; Bhojani, M.S.; Ross, B.D.; Rehemtulla, A. A small-molecule furin inhibitor inhibits cancer cell motility and invasiveness (2008), Neoplasia, 10, 363-370.
[Huynh 2009] Huynh, T.T.; Chan, K.S.; Piva, T.J. Effect of ultraviolet radiation on the expression of pp38MAPK and furin in human keratinocyte-derived cell lines (2009), Photodermatol. Photoimmunol. Photomed., 25, 20-29.
[Gawlik 2009] Gawlik, K.; Shiryaev, S.A.; Zhu, W.; Motamedchaboki, K.; Desjardins, R.; Day, R.; Remacle, A.G.; Stec, B.; Strongin, A.Y. Autocatalytic activation of the furin zymogen requires removal of the emerging enzymes N-terminus from the active site (2009), PLoS ONE, 4, e5031.
[Parker 2010] Parker, M.W.; Hellman, L.M.; Xu, P.; Fried, M.G.; Vander Kooi, C.W. Furin processing of semaphorin 3F determines its anti-angiogenic activity by regulating direct binding and competition for neuropilin (2010), Biochemistry, 49, 4068-4075.
[Semenov 2009] Semenov, A.G.; Postnikov, A.B.; Tamm, N.N.; Seferian, K.R.; Karpova, N.S.; Bloshchitsyna, M.N.; Koshkina, E.V.; Krasnoselsky, M.I.; Serebryanaya, D.V.; Katrukha, A.G. Processing of pro-brain natriuretic peptide is suppressed by O-glycosylation in the region close to the cleavage site (2009), Clin. Chem., 55, 489-498.
[Basak 2010] Basak, A.; Chen, A.; Scamuffa, N.; Mohottalage, D.; Basak, S.; Khatib, A.M. Blockade of furin activity and furin-induced tumor cells malignant phenotypes by the chemically synthesized human furin prodomain (2010), Curr. Med. Chem., 17, 2214-2221.
[Cousin 2009] Cousin, C.; Bracquart, D.; Contrepas, A.; Corvol, P.; Muller, L.; Nguyen, G. Soluble form of the (pro)renin receptor generated by intracellular cleavage by furin is secreted in plasma (2009), Hypertension, 53, 1077-1082.
[Remacle 2010] Remacle, A.G.; Gawlik, K.; Golubkov, V.S.; Cadwell, G.W.; Liddington, R.C.; Cieplak, P.; Millis, S.Z.; Desjardins, R.; Routhier, S.; Yuan, X.W.; Neugebauer, W.A.; Day, R.; Strongin, A.Y. Selective and potent furin inhibitors protect cells from anthrax without significant toxicity (2010), Int. J. Biochem. Cell Biol., 42, 987-995.
[Becker 2010] Becker, G.L.; Sielaff, F.; Than, M.E.; Lindberg, I.; Routhier, S.; Day, R.; Lu, Y.; Garten, W.; Steinmetzer, T. Potent inhibitors of furin and furin-like proprotein convertases containing decarboxylated P1 arginine mimetics (2010), J. Med. Chem., 53, 1067-1075.
[Basak 2009] Basak, A.; Khatib, A.M.; Mohottalage, D.; Basak, S.; Kolajova, M.; Bag, S.S.; Basak, A. A novel enediynyl peptide inhibitor of furin that blocks processing of proPDGF-A, B and proVEGF-C (2009), PLoS ONE, 4, e7700.
[Sielaff 2011] Sielaff, F.; Than, M.E.; Bevec, D.; Lindberg, I.; Steinmetzer, T. New furin inhibitors based on weakly basic amidinohydrazones (2011), Bioorg. Med. Chem. Lett., 21, 836-840.
[Dahms 2014] Dahms, S.O.; Hardes, K.; Becker, G.L.; Steinmetzer, T.; Brandstetter, H.; Than, M.E. X-ray structures of human furin in complex with competitive inhibitors (2014), ACS Chem. Biol., 9, 1113-1118.
[Harihar 2014] Harihar, S.; Pounds, K.M.; Iwakuma, T.; Seidah, N.G.; Welch, D.R. Furin is the major proprotein convertase required for KISS1-to-Kisspeptin processing (2014), PLoS ONE, 9, e84958.
[Hada 2013] Hada, K.; Isshiki, K.; Matsuda, S.; Yuasa, K.; Tsuji, A. Engineering of alpha1-antitrypsin variants with improved specificity for the proprotein convertase furin using site-directed random mutagenesis (2013), Protein Eng. Des. Sel., 26, 123-131.
[Dahms 2017] Dahms, S.O.; Jiao, G.S.; Than, M.E. Structural studies revealed active site distortions of human furin by a small molecule inhibitor (2017), ACS Chem. Biol., 12, 1211-1216 .
[Dahms 2018] Dahms, S.O.; Hardes, K.; Steinmetzer, T.; Than, M.E. X-ray structures of the proprotein convertase furin bound with substrate analogue inhibitors reveal substrate specificity determinants beyond the S4 pocket (2018), Biochemistry, 57, 925-934 .
[Ginefra 2018] Ginefra, P.; Filippi, B.G.H.; Donovan, P.; Bessonnard, S.; Constam, D.B. Compartment-specific biosensors reveal a complementary subcellular distribution of bioactive furin and PC7 (2018), Cell Rep., 22, 2176-2189 .
[Hardes 2017] Hardes, K.; Ivanova, T.; Thaa, B.; McInerney, G.M.; Klokk, T.I.; Sandvig, K.; Kuenzel, S.; Lindberg, I.; Steinmetzer, T. Elongated and shortened peptidomimetic inhibitors of the proprotein convertase furin (2017), ChemMedChem, 12, 613-620 .
[Dahms 2016] Dahms, S.O.; Arciniega, M.; Steinmetzer, T.; Huber, R.; Than, M.E. Structure of the unliganded form of the proprotein convertase furin suggests activation by a substrate-induced mechanism (2016), Proc. Natl. Acad. Sci. USA, 113, 11196-11201 .